Regulated operon: ydhO
Species: Bacillus subtilis 168
Database: DBTBS 4.1

Genes
Genes Synonyms Direction Genome position Function COG ID
ydhO gmuC + 626831..628159

 

Operon evidence: Genome analysis
Reference: Miwa Y, et al. (2000)

Promoters

Binding factor Regulation Location Absolute position Binding seq.(cis-element) Experimental evidence
CcpA Negative ND 627939..627961 GACTTGGAAGCGGTATCATTCCA Miwa Y, et al. (2000): RG

Terminator

No Data
